cladribine monophosphate
Homo sapiens, Comparative Toxicogenomics Database, MeSH C112125

Cladribine monophosphate affects the activity of protein:
- TBP (PMID 17320040)

Interactions in context:
- cladribine monophosphate affects the reaction [TBP protein binds to GTF2B protein] (PMID 17320040)
